Pathway: coenzyme A biosynthesis
Organism: Flavobacterium psychrophilum (strain ATCC 49511 / DSM 21280 / CIP 103535 / JIP02/86)

Class: Cofactor biosynthesis

Sub-pathway: CoA from (R)-pantothenate
Step 1 of 5: Type III pantothenate kinase, gene coaX (FP2434), UniProt A6H2B4, EC 2.7.1.33
  (R)-pantothenate + ATP = (R)-4'-phosphopantothenate + ADP + H(+) [RHEA:16373]
  Cofactors: NH4(+), K(+)
  Location: Cytoplasm
  Function: Catalyzes the phosphorylation of pantothenate (Pan), the first step in CoA biosynthesis.
  Evidence for the pathway: by sequence model
Step 4 of 5: Phosphopantetheine adenylyltransferase, gene coaD (FP0654), UniProt A6GXD6, EC 2.7.7.3
  (R)-4'-phosphopantetheine + ATP + H(+) = 3'-dephospho-CoA + diphosphate [RHEA:19801]
  Cofactors: Mg(2+)
  Location: Cytoplasm
  Evidence for the pathway: by sequence model
